A biochemical reaction

Equation
Protein N(pi)-phospho-L-histidine + H2O <=> Protein histidine + Orthophosphate

Compounds
  H2O (C00001, H2O)
  Orthophosphate (C00009, H3PO4)
  Protein histidine (C00615, C7H8N4O2R2)
  Protein N(pi)-phospho-L-histidine (C04261, C7H9N4O5PR2)

Substrate-product pairs
  Protein histidine / Protein N(pi)-phospho-L-histidine (RC03206)

Name of this reaction: [protein]-N-pros-phospho-L-histidine phosphohydrolase
KEGG reaction R11258

Enzymes
  phosphohistidine phosphatase (EC 3.9.1.3)

Cross-references
  RHEA: 47967
